Causal activity model. Organism: Homo sapiens.

1. receptor ligand activity, enabled by LGI1 [sequence similarity: GO_REF:0000024]
   input: ADAM22 [GO_REF:0000024]
   occurs in: extracellular region [PMID 17067999]
   part of: positive regulation of synaptic transmission [GO_REF:0000024]
   directly positively regulates (+) step 2 (ADAM22 signaling receptor activity) [sequence similarity: GO_REF:0000024]

2. signaling receptor activity, enabled by ADAM22 [direct assay: PMID 27066583]
   input: DLG4 [PMID 27066583]
   occurs in: plasma membrane [PMID 27066583]
   part of: positive regulation of synaptic transmission [GO_REF:0000024]
   directly positively regulates (+) step 3 (DLG4 protein-macromolecule adaptor activity) [sequence similarity: GO_REF:0000024]

3. protein-macromolecule adaptor activity, enabled by DLG4 [sequence similarity: GO_REF:0000024]
   occurs in: cytoplasm [GO_REF:0000024]
   part of: positive regulation of synaptic transmission [GO_REF:0000024]

Gene products: ADAM22, DLG4, LGI1

Model: LGI1-ADAM22 pair functions in synaptic transmission (Human)